Schematic representation of the metabolic pathway involved in cuticular wax biosynthesis
Soil water stress affects both cuticular wax content and cuticle-related gene expression in young saplings of maritime pine (Pinus pinaster Ait). Grégoire Le Provost, et al. BMC Plant Biol. 2013;13:95-95. PMC3728238, F5

Schematic representation of the metabolic pathway involved in cuticular wax biosynthesis. A significant effect over the two growing seasons was observed for genes in red. For genes in blue, a significant effect was found only in 2008, and genes in black displayed very little variation of expression.
